Organism: Homo sapiens

Regulation collected from pathway and interaction resources:
- Transcription factors without a cited paper, each induces transcription of [this gene product]: SREBF1 [TFactS]
- Binding partners, no direction known: GPRASP1 [HPRD, SPIKE; PMID 16169070]; PTN [HPRD, SPIKE; PMID 16169070, 16713569]

Intercellular roles and location: intracellular

Target: GLYAT
Identifier: Q6IB77
Protein name: Glycine N-acyltransferase